Reaction: 2 PMF (MNXM01) [side 1] + 2 an oxidized cytochrome c6 (MNXM1136552) [side 2] + plastoquinol-9 (MNXM6387) [side 2] = 2 PMF (MNXM01) [side 2] + 2 a reduced cytochrome c6 (MNXM1136754) [side 2] + 2 H(+) (MNXM1) [side 2] + plastoquinone-9 (MNXM732531) [side 2]
Mass and charge balanced. Transport between compartments.
Compounds:
- PMF (MNXM01; mnx:PMF), H, charge 1, SMILES [H+]
- an oxidized cytochrome c6 (MNXM1136552; metacycM:Oxidized-Cytochromes-C6), C34H32FeN4O4S2*2, charge -1, SMILES [*]SC(C)C1=C(C)C2=CC3=C(C(C)S[*])C(C)=C4C=C5C(C)=C(CCC(=O)[O-])C6=[N+]5[Fe-]5(N7C(=CC1=[N+]25)C(C)=C(CCC(=O)[O-])C7=C6)N43
- plastoquinol-9 (MNXM6387; chebi:28026), C53H82O2, charge 0, SMILES CC(C)=CCC/C(C)=C/CC/C(C)=C/CC/C(C)=C/CC/C(C)=C/CC/C(C)=C/CC/C(C)=C/CC/C(C)=C/CC/C(C)=C/CC1=C(O)C(C)=C(C)C(O)=C1
- a reduced cytochrome c6 (MNXM1136754; metacycM:Reduced-Cytochromes-C6), C34H32FeN4O4S2*2, charge -2, SMILES [*]SC(C)C1=C(C)C2=CC3=C(C(C)S[*])C(C)=C4C=C5C(C)=C(CCC(=O)[O-])C6=[N+]5[Fe-2]5(N7C(=CC1=[N+]25)C(C)=C(CCC(=O)[O-])C7=C6)N43
- H(+) (MNXM1; mnx:PROTON), H, charge 1, SMILES [H+]
- plastoquinone-9 (MNXM732531; chebi:28377), C53H80O2, charge 0, SMILES CC(C)=CCC/C(C)=C/CC/C(C)=C/CC/C(C)=C/CC/C(C)=C/CC/C(C)=C/CC/C(C)=C/CC/C(C)=C/CC/C(C)=C/CC1=CC(=O)C(C)=C(C)C1=O

The same reaction in each source database:
- MetaCyc: 2 an oxidized cytochrome c6 [inside] + a plastoquinol [inside] + 2 H+ [outside] => 2 a reduced cytochrome c6 [inside] + 4 H+ [inside] + a plastoquinone [inside]

Names: plastoquinol--plastocyanin reductase
EC numbers: 7.1.1.6 (plastoquinol--plastocyanin reductase)
Source identifiers: MetaCyc RXN1YI0-20
MetaNetX MNXR193951
